Organism: Pseudomonas aeruginosa PAO1
Location: Cytoplasmic
General function: RNA metabolic process, RNA modification, pseudouridine synthesis
Specific function: RNA binding, pseudouridine synthase activity

Gene Ontology:
Function: RNA binding; pseudouridine synthase activity
Process: RNA metabolic process; RNA modification; pseudouridine synthesis

Protein: pseudouridine synthase RluA (rluA, PA3246); also called yabO